Automatic matches of the figure's words to Homo sapiens gene names (unchecked): RGS1, MST1L, HTOR

Caption: Schematic representation of the spatio-temporal cell dynamics of the G-protein/Pth11 and cAMP-signaling pathway during surface sensing and appressorium morphogenesis. Upon conidia germination, the key activators and regulators of G protein/cAMP (Pth11, membrane sensor MoSho1, G-proteins, Rgs1, and Mac1) are internalized to endosomal compartments leading to the accumulation of cAMP and subsequently PKA activity. MoEnd3 mediates the receptors Pth11 and MoSho1 endocytosis. MoArk1 negatively regulates MoEnd3 through protein phosphorylation. Mst50 interacts with Mst11/Mst7 and Ras1/2 proteins to activate the Pmk1 MAPK cascade and regulate appressorium development, penetration and pathogenicity. Asd4 acts downstream to cPKA, maintains intracellular glutamine levels in the cell, and promote appressorium formation. TOR signaling pathway inhibits the appressorium formation under conditions of high glutamine levels or in the presence of glucose. Diagram modified from [
Paper: Rise of a cereal killer: The biology of Magnaporthe oryzae biotrophic growth. Jessie Fernandez, et al. Trends Microbiol. 2018 Jul;26(7):582-597. PMC6003838, Figure 2
Pathway figure: The spatio-temporal cell dynamics of the G-protein/Pth11 and cAMP-signaling pathway during surface sensing and appressorium morphogenesis
